Ortholog: anthocyanin 5-aromatic acyltransferase
KEGG ortholog K12936
EC: 2.3.1.153

Reactions catalysed
* Pelargonin + p-Coumaroyl-CoA <=> Pelargonidin 3-O-beta-D-glucoside 5-O-(6-coumaroyl-beta-D-glucoside) + CoA (R07880)
* Cyanidin 3,5-O-diglucoside + p-Coumaroyl-CoA <=> Cyanidin 3-O-beta-D-glucoside 5-O-(6-coumaroyl-beta-D-glucoside) + CoA (R07882)
* Delphinidin 3,5-diglucoside + p-Coumaroyl-CoA <=> Delphinidin 3-O-beta-D-glucoside 5-O-(6-coumaroyl-beta-D-glucoside) + CoA (R07883)
* Pelargonin + Caffeoyl-CoA <=> Pelargonidin 3-glucoside 5-caffeoylglucoside + CoA (R07930)
* Cyanidin 3,5-O-diglucoside + Caffeoyl-CoA <=> Cyanidin 3-glucoside 5-caffeoylglucoside + CoA (R07931)
* Delphinidin 3,5-diglucoside + Caffeoyl-CoA <=> Delphinidin 3-glucoside 5-caffoyl-glucoside + CoA (R07944)

Pathways
* Anthocyanin biosynthesis (map00942)
* Biosynthesis of secondary metabolites (map01110)

Functional classification
* Enzymes > 2. Transferases > 2.3  Acyltransferases > 2.3.1  Transferring groups other than aminoacyl groups > 2.3.1.153  anthocyanin 5-(6'''-hydroxycinnamoyltransferase)

Cross-references
* GO: 0047183

References
* Fujiwara H et al. cDNA cloning, gene expression and subcellular localization of anthocyanin 5-aromatic acyltransferase from Gentiana triflora. Plant J 16:421-31 (1998) PMID:9881162
